LCMV genomic RNA and NP differentially regulate type I IFN responses
Induction and Inhibition of Type I Interferon Responses by Distinct Components of Lymphocytic Choriomeningitis Virus . Shenghua Zhou, et al. J Virol. 2010 Sep;84(18):9452-9462. PMC2937596, F7

LCMV genomic RNA and NP differentially regulate type I IFN responses. LCMV-derived dsRNA and/or 5′-PPP structure activates both the RIG-I- and MDA5-dependent type I IFN responses, whereas LCMV NP inhibits LCMV RNA-induced type I IFN responses through modulating the RIG-I/MDA5-MAVS signaling pathway.
